DDX42: innate immunity interactions
Curated in InnateDB. Organism: Homo sapiens.

APP interacts with DDX42 (physical association). protein array, PMID 21832049
ISG15 interacts with DDX42 (physical association). affinity chromatography technology, PMID 16009940; unspecified method, epithelial cell, cervical cancer cell line, PMID 16009940